GNLY (Homo sapiens): relations recorded in Comparative Toxicogenomics Database

GNLY is affected by Delta(9)-tetrahydrocannabinol [PMID 32103029]; Licochalcone B [PMID 33647349]; Mercury [PMID 19937285]; acetylsalicylic acid [PMID 15928584]; bathocuproine disulfonic acid [PMID 15477007]; benzo[a]pyrene [PMID 27901495]; bisphenol A [PMID 31601247]; dichlorvos [PMID 16002202]; diuron [PMID 35967413]; fulvestrant [PMID 31601247]; ionomycin [PMID 15477007]; nickel atom [PMID 25583101]; ozone [PMID 23033980]; phorbol 13-acetate 12-myristate [PMID 15477007]; pyrrolidine dithiocarbamate [PMID 15477007]; ziram [PMID 22038140].